9-hydroxyoctadecadienoic acid
Homo sapiens, Comparative Toxicogenomics Database, MeSH C000616972

9-hydroxyoctadecadienoic acid results in increased expression of protein:
- ACTB, ACTG1, CASP5, EPB41, HNRNPK, LRRC49, PLGLB2, RPLP0 (PMID 27832777)

9-hydroxyoctadecadienoic acid results in decreased expression of protein:
- CBX3, HSP90AB1, KRT9, PCNA, SET, VIRMA (PMID 27832777)

9-hydroxyoctadecadienoic acid results in increased expression of mRNA:
- BTG2 (PMID 37497988)

9-hydroxyoctadecadienoic acid results in decreased expression of mRNA:
- MIR361 (PMID 37497988)

Effects on cell and tissue processes:
- 9-hydroxyoctadecadienoic acid results in increased apoptotic process, in HL-60 Cells (PMID 27832777, 37497988)
- BTG2 protein affects the reaction [9-hydroxyoctadecadienoic acid results in increased apoptotic process], in HL-60 Cells (PMID 37497988)
- MIR361 inhibits the reaction [9-hydroxyoctadecadienoic acid results in increased apoptotic process], in HL-60 Cells (PMID 37497988)
- 9-hydroxyoctadecadienoic acid results in decreased cell population proliferation, in HL-60 Cells (PMID 37497988)
- BTG2 protein affects the reaction [9-hydroxyoctadecadienoic acid results in decreased cell population proliferation], in HL-60 Cells (PMID 37497988)
- MIR361 inhibits the reaction [9-hydroxyoctadecadienoic acid results in decreased cell population proliferation], in HL-60 Cells (PMID 37497988)
- 9-hydroxyoctadecadienoic acid results in decreased cellular metabolic process, in HL-60 Cells (PMID 27832777, 37497988)
